A lipid-related gene of Macaca mulatta (LIPID MAPS Proteome Database).

KEGG pathways: Adipocytokine signaling pathway; Fatty acid biosynthesis; Fatty acid degradation; Fatty acid metabolism; Metabolic pathways; PPAR signaling pathway; Peroxisome; beta-Oxidation, acyl-CoA synthesis
GO function: long-chain fatty acid-CoA ligase activity (IEA)
GO process: long-chain fatty acid import (IEA); positive regulation of Golgi to plasma membrane protein transport (IEA); positive regulation of phosphatidylcholine biosynthetic process (IEA); positive regulation of secretion (IEA); very-low-density lipoprotein particle assembly (IEA)
GO component: Golgi apparatus (IEA); endoplasmic reticulum (IEA); lipid particle (IEA); membrane (IEA); perinuclear region of cytoplasm (IEA)
Domains: AMP-binding, conserved site; AMP-dependent synthetase/ligase

The entry described above is ACSL3, acyl-CoA synthetase long-chain family member 3 (Macaca mulatta).